Pathway figure: piRNA pathways and piRNA mediated silencing
Paper: piRNAs in Gastric Cancer: A New Approach Towards Translational Research. Gleyce Fonseca Cabral, et al. Int J Mol Sci. 2020 Mar;21(6):2126. PMC7139476, F2
Automatic matches of the figure's words to Homo sapiens gene names (unchecked): AGO1, AGO2

Caption: piRNA pathways and piRNA mediated silencing. In (a) is the primary pathway. The primary piRNA binds to Piwi protein to perform mRNA transcriptional silencing. In (b) is the secondary pathway. The primary piRNA binds to Aubergine (AUB), forming a complex that identifies and mediates mRNA post-transcriptional silencing. Secondary piRNAs are made during mRNA cleavage. These are used in new primary pre-piRNA maturation.
